TPP regulon
Lactobacillus acidophilus NCFM, RegPrecise 3

Biological process: Thiamine biosynthesis
Effector: Thiamine pyrophosphate
Regulator family: RF00059
Regulog: TPP - Lactobacillaceae
Regulator type: RNA regulatory element
Size: 1 genes in 1 operons
Method: comparative genomics reconstruction; positions are relative to the first gene's start codon

Regulated operons:
- ykoE. Element: TAAGTCACTAGGGGT... at -140 (score 63). Genes: ykoE (LBA0576): Substrate-specific component YkoE of thiamin-regulated ECF transporter for HydroxyMethylPyrimidine.
